Impaired coordination and movement leads to Increased Mortality
Key event relationship 2012, AOP-Wiki
Upstream event: Impaired coordination and movement
Downstream event: Increased Mortality

Part of:
- Acetylcholinesterase Inhibition leading to Acute Mortality via Impaired Coordination & Movement​ (AOP 312)